MNXR194563: reaction in the MetaNetX namespace

Reaction: 2-oxobutanoate + L-phenylalanine = (2S)-2-aminobutanoate + 3-phenylpyruvate
Mass and charge balanced.
Compounds:
- 2-oxobutanoate (MNXM159; chebi:16763), C4H5O3, charge -1, SMILES CCC(=O)C(=O)[O-]
- L-phenylalanine (MNXM741664; chebi:58095), C9H11NO2, charge 0, SMILES [NH3+][C@@H](CC1=CC=CC=C1)C(=O)[O-]
- (2S)-2-aminobutanoate (MNXM17054; chebi:74359), C4H9NO2, charge 0, SMILES CC[C@H]([NH3+])C(=O)[O-]
- 3-phenylpyruvate (MNXM730221; chebi:18005), C9H7O3, charge -1, SMILES O=C([O-])C(=O)CC1=CC=CC=C1

The same reaction in each source database:
- Rhea 66128: 2-oxobutanoate + L-phenylalanine = (2S)-2-aminobutanoate + 3-phenylpyruvate
